L21_leader regulon
Streptococcus thermophilus CNRZ1066, RegPrecise 3

Biological process: Ribosome biogenesis
Regulator family: RF00559
Regulog: L21_leader - Streptococcaceae
Regulator type: RNA regulatory element
Size: 2 genes in 1 operons
Method: comparative genomics reconstruction; positions are relative to the first gene's start codon

Regulated operons:
- rplU-rpmA. Element: GTCCTGTGCAACCGC... at -116 (score 47.4). Genes: rplU (str0417): LSU ribosomal protein L21p; rpmA (str0418): LSU ribosomal protein L27p.
